Pathway figure: A working model for ADFs involved in the regulatory network between ABA signaling and actin cytoskeleton remodeling
Paper: Arabidopsis ADF5 promotes stomatal closure by regulating actin cytoskeleton remodeling in response to ABA and drought stress. Dong Qian, et al. J Exp Bot. 2019 Jan 15;70(2):435-446. PMC6322581, F8

Caption: A working model for ADFs involved in the regulatory network between ABA signaling and actin cytoskeleton remodeling. ABA/drought activates downstream kinases such as CKL2, which phosphorylate ADFs (ADF1/2/3/4) and repress their actin severing/depolymerizing activity. This cascade disrupts actin cytoskeleton dynamics and subsequently inhibits stomatal closure via post-translational modification (PTM). Transcriptional regulation (TR) may be complementary to the ABA signaling pathway for the activity of ADFs during stomatal movement. Transcription factors (TFs) such as AREB/ABFs up-regulate the expression of ADF5, which stabilizes actin filaments to promote stomatal closure. Additional ADFs (ADF1/2/3/4/6) may also be involved in ABA-regulated stomatal closure via TR.
